# TMEM95
Organism: Homo sapiens
Protein name: Sperm-egg fusion protein TMEM95

Ligands in cell-cell communication lists:
1. CD28 (T-cell-specific surface glycoprotein CD28): listed by Cellinker (via LIANA), NicheNet v2